Organism: Staphylococcus aureus (strain MSSA476)

Member: Coproheme decarboxylase, gene chdC (SAS0546), UniProt Q6GBP9, EC 1.3.98.5
  Fe-coproporphyrin III + 2 H2O2 + 2 H(+) => heme b + 2 CO2 + 4 H2O [RHEA:56516]
  Fe-coproporphyrin III + H2O2 + H(+) => harderoheme III + CO2 + 2 H2O [RHEA:57940]
  harderoheme III + H2O2 + H(+) => heme b + CO2 + 2 H2O [RHEA:57944]
  Cofactors: Fe-coproporphyrin III
  Evidence for the pathway: by sequence model
Member: Coproporphyrin III ferrochelatase, gene cpfC (SAS1754), UniProt Q6G8A3, EC 4.99.1.9
  coproporphyrin III + Fe(2+) => Fe-coproporphyrin III + 2 H(+) [RHEA:49572]
  Location: Cytoplasm
  Evidence for the pathway: by sequence model

Pathway: protoheme biosynthesis (porphyrin-containing compound metabolism) in Staphylococcus aureus (strain MSSA476).
